Relations of Homo sapiens TGFB1 in Comparative Toxicogenomics Database, through Pathway Commons (part 1 of 4)
Pathway Commons computed the links between genes from records about chemicals. Many just mean that two genes share a chemical or a treatment in the cited papers.

TGFB1 catalyses a step that follows the step catalysed by ADCYAP1 [PMID 18635743, 19926922]; ADCYAP1R1 [PMID 18635743, 19926922]; ADIPOQ [PMID 18635743, 19081562]; AKR1C4 [PMID 18635743, 21570127]; ALPP [PMID 1495895, 18635743]; BMP2 [PMID 18635743, 20639315, 23313114]; CGA [PMID 18635743, 20926582]; CGB3 [PMID 16085667, 18191855, 18635743, 18832102, 19368227, 19541795 and 13 more]; CGB5 [PMID 16085667, 18191855, 18635743, 18832102, 19368227, 19541795 and 13 more]; CGB8 [PMID 16085667, 18191855, 18635743, 18832102, 19368227, 19541795 and 13 more]; CRH [PMID 17170093, 18635743]; CX3CL1 [PMID 18292196, 18635743]; CYP11A1 [PMID 11502818, 15819722, 18635743]; CYP17A1 [PMID 18635743, 21427057]; CYP19A1 [PMID 12568797, 16030167, 16054388, 18635743]; CYP2C8 [PMID 12675279, 28694203]; CYP2C9 [PMID 12675279, 28694203]; CYP3A4 [PMID 12675279, 28694203]; CYP3A7 [PMID 15985487, 18635743]; F2 [PMID 18635743, 22207716]; F2R [PMID 18635743, 22207716]; F2RL3 [PMID 18635743, 22207716]; FGF9 [PMID 18635743, 22798350, 22872763]; FSHB [PMID 15070871, 17099214, 17656051, 18325989, 18511507, 18535249 and 14 more]; GNRH1 [PMID 18635743, 19261682].
TGFB1 catalyses a step that follows the step catalysed by GSTA1 [PMID 18635743, 23650189]; GSTA3 [PMID 18426392, 18635743, 23650189]; HSD17B1 [PMID 16054388, 18635743]; HSD17B2 [PMID 16054388, 18635743, 18855374]; HSD17B4 [PMID 16054388, 18635743]; HSD17B7 [PMID 16054388, 18635743]; HSD3B1 [PMID 16054388, 18635743]; IGF1 [PMID 17656051, 18635743, 19081562, 21239528, 21315524, 21885231 and 3 more]; IGF2 [PMID 18635743, 24055520]; IL6 [PMID 18635743]; LEP [PMID 18635743, 19849856]; LEPR [PMID 18635743, 19849856]; LHB [PMID 16740971, 17154301, 18635743, 19617652, 19926922, 21220312 and 7 more]; NAMPT [PMID 18635743, 23315983]; NOG [PMID 18635743, 20639315]; NR5A1 [PMID 18635743, 20045459]; PAEP [PMID 15852231, 18635743]; PAPPA [PMID 18635743, 20130263]; POMC [PMID 18635743, 19489000, 21332028]; PRL [PMID 12650681, 18635743]; RAD50 [PMID 18635743, 21520325]; SHBG [PMID 16926255, 18635743]; SMAD2 [PMID 18635743]; SMAD3 [PMID 18635743]; STS [PMID 16054388, 18635743].
TGFB1 catalyses a step that follows the step catalysed by TNF [PMID 16030167, 16891052, 18635743, 19092986]; VIP [PMID 18635743, 19926922].
TGFB1 catalyses a step that precedes the step catalysed by ABCC3 [PMID 18635743, 35066093]; AGT [PMID 18511507, 28235592]; AKR1C2 [PMID 11158055, 18511507]; AKR1C3 [PMID 18511507, 19010312, 20036328, 25463305]; AKR1C4 [PMID 11158055, 18511507]; AKR1D1 [PMID 18511507, 18624455]; CGA [PMID 18401014, 18511507, 19228890, 19603415, 20610540, 25016925 and 3 more]; COMT [PMID 18635743, 22285433]; CXCL8 [PMID 15780010, 18511507]; CYP1A1 [PMID 10910964, 11186135, 15142886, 15377160, 15507517, 15805301 and 4 more]; CYP1A2 [PMID 10910964, 15961252, 16790556, 18635743]; CYP1B1 [PMID 10910964, 11074351, 15142886, 15285606, 15377160, 15507517 and 6 more]; CYP3A4 [PMID 2271712, 9047321, 9714305, 16790556, 18635743]; DHRS11 [PMID 18635743, 30926317]; F2 [PMID 2030746, 35288162, 35366062]; FLG [PMID 18635743, 30245359]; FSHB [PMID 15781295, 15967414, 16837613, 17954979, 18401014, 18511507 and 8 more]; GJA1 [PMID 17687502, 35366062]; GSTA1 [PMID 8886613, 9084911, 11260395, 14732287, 15946636, 34769192]; GSTA2 [PMID 9084911, 9877184, 11260395, 14732287, 15946636, 34769192]; GSTA4 [PMID 11260395, 14727915, 14732287, 34769192]; GSTM1 [PMID 6095330, 7826396, 8886613, 9084911, 9545290, 10973735 and 3 more]; GSTM2 [PMID 8924604, 10858281, 11260395, 14732287, 34769192]; GSTM3 [PMID 9545290, 11260395, 14732287, 34769192]; GSTP1 [PMID 7826396, 8886613, 9877184, 11260395, 14732287, 34769192].
TGFB1 catalyses a step that precedes the step catalysed by GSTT1 [PMID 11260395, 14727918, 14732287, 34769192]; GSTZ1 [PMID 1846734, 11260395, 14732287, 34769192]; HADH [PMID 10600649, 18635743]; HSD17B1 [PMID 16054388, 18635743]; HSD17B2 [PMID 16054388, 18635743]; HSD17B4 [PMID 16054388, 18635743]; HSD17B7 [PMID 16054388, 18635743]; IL1B [PMID 11710721, 14732287, 16242776, 21251946, 22129737, 30365941 and 2 more]; INHBA [PMID 18511507, 20660033]; INS [PMID 35366062]; LHB [PMID 15525572, 15967414, 16303614, 16522735, 17379658, 17760987 and 8 more]; MPO [PMID 11260395, 14732287, 34769192]; OAS1 [PMID 15732009, 35366062]; PAEP [PMID 17649829, 18635743]; PANX1 [PMID 19213873, 35366062]; SRD5A1 [PMID 18511507, 23183084, 25463305]; SULT1A1 [PMID 11181495, 16517757, 17433394, 18635743]; SULT1A3 [PMID 11181495, 18635743]; SULT1E1 [PMID 11301044, 18161906, 18635743, 19646966, 23959441]; UGT1A1 [PMID 15117964, 15472229, 15593333, 15769885, 16051636, 17898154 and 6 more]; UGT1A10 [PMID 15117964, 15472229, 18635743]; UGT1A3 [PMID 15117964, 15472229, 18635743, 30776358]; UGT1A7 [PMID 15117964, 15502008, 18635743]; UGT1A8 [PMID 15117964, 15472229, 17898154, 18635743]; UGT1A9 [PMID 15472229, 18635743].
TGFB1 catalyses a step that precedes the step catalysed by UGT2B7 [PMID 15472229, 16051636, 17898154, 18635743].
TGFB1 changes the state of ABCC1 [PMID 11260395, 14732287, 15579473, 34769192]; ABCG5 [PMID 17055487, 18511507]; ABCG8 [PMID 17055487, 18511507]; ACTA2; ACYP1 [PMID 18635743, 27156127]; ADORA1 [PMID 18635743, 19698761]; AGR2 [PMID 18635743, 20531310]; AGT [PMID 18635743, 19698761, 26111765, 30365941]; AHR [PMID 10478797, 15026081, 16489025, 16675542, 18511507, 18635743 and 5 more]; AICDA [PMID 18635743, 19139166]; AKR1B1 [PMID 11260395, 11306073, 14732287, 34769192]; AKT1 [PMID 18635743, 19435893, 28342888]; ALB [PMID 11260395, 14732287, 23791970, 34769192, 35366062]; ALDH3B1 [PMID 20699116, 30365941]; ALG2 [PMID 15703175, 18997320]; ALOX5 [PMID 7577949, 15703175]; ALPP [PMID 15703175, 16815919]; ANXA5 [PMID 11578147, 15703175, 16076491]; AOC1 [PMID 12072962, 15703175]; APP [PMID 12182891, 18635743]; AR [PMID 12676605, 14565775, 14751673, 15597887, 15994348, 17021048 and 10 more]; ARF6 [PMID 18635743, 27156127]; ARNT [PMID 16675542, 18635743, 22071320, 22235307, 24299737]; AS3MT [PMID 11260395, 14732287, 22955273, 25349987, 34769192]; ATF2.
TGFB1 changes the state of ATF4 [PMID 11260395, 14732287, 24515801, 34769192]; ATP4A [PMID 18635743, 27156127]; ATP5PF [PMID 11710721, 14732287, 15949477, 16242776, 21251946, 22129737 and 3 more]; AXIN2; BAX [PMID 16242776]; BCL2 [PMID 11710721, 14732287, 16242776, 17136320, 21251946, 22129737 and 3 more]; BECN1 [PMID 18635743, 21034808]; BID [PMID 11260395, 11710721, 12574206, 14732287, 15703175, 16219905 and 17 more]; BLOC1S1 [PMID 18635743, 29389661, 32088792]; BRCA1 [PMID 16417649, 16489025, 18635743, 20631324]; BRD8 [PMID 18635743, 29389661, 32088792]; BTRC [PMID 18635743, 26990689]; C2CD3 [PMID 18635743, 27156127]; CACNA1E [PMID 18635743, 23197648]; CACNB3 [PMID 18635743, 23197648]; CAD [PMID 16675542, 18635743]; CALM1 [PMID 15381065, 15628869, 15703175]; CAPN1 [PMID 15703175, 18635743, 24440569, 31398423]; CARM1 [PMID 18635743, 20360387]; CASP1 [PMID 35961541]; CASP3 [PMID 11260395, 11710721, 12140745, 14732287, 15615701, 16242776 and 21 more]; CASP7 [PMID 11260395, 14732287, 24515801, 34769192]; CASP8 [PMID 11260395, 14732287, 16242776, 24515801, 34769192]; CASP9 [PMID 18635743, 22915474, 33484789]; CASR [PMID 15703175].
TGFB1 changes the state of CATSPERE [PMID 18635743, 27156127]; CBX3 [PMID 18635743, 27156127]; CCDC158 [PMID 18635743, 27156127]; CCDC47 [PMID 18635743, 27156127]; CCL2 [PMID 10614622, 10919993, 11260395, 14732287, 18635743, 34769192]; CCL5 [PMID 10919993, 11260395, 14732287, 34769192]; CCN5 [PMID 18635743, 29389661]; CCND1 [PMID 9705214, 18635743, 19838210]; CCNE1 [PMID 18635743, 23624423]; CCNG2 [PMID 18635743, 22596188]; CD58 [PMID 18635743, 27156127]; CDC14A [PMID 18635743, 27156127]; CDK2 [PMID 9705214, 12417722, 14979923, 18511507, 18635743, 18850315]; CDK4 [PMID 9705214, 18635743]; CDK5R1 [PMID 15703175, 18242949]; CDKN1A [PMID 9705214, 12417722, 14979923, 18511507, 18635743, 18850315 and 2 more]; CDKN1B [PMID 12417722, 18511507, 18850315]; CEBPB [PMID 17395694, 18635743]; CHD9 [PMID 18635743, 29389661]; CHRNA3 [PMID 11711029, 18635743]; CHRNA4 [PMID 11517245, 18511507, 18635743]; CHRNB2 [PMID 11517245, 18511507, 18635743]; CHRNB4 [PMID 11711029, 18635743]; CNOT1 [PMID 18635743, 29389661]; COG3 [PMID 18635743, 27156127].
TGFB1 changes the state of COL1A1; COMT [PMID 18635743, 30684530]; CP [PMID 15703175, 17242517]; CREBBP [PMID 16417649, 17872375, 18635743, 19620290, 19698761, 24771768 and 5 more]; CRH [PMID 18511507, 20702571]; CRHR1 [PMID 18511507, 20702571]; CTNNB1 [PMID 15684397, 16314428, 18635743, 26990689, 27156127]; CTSD [PMID 2278856, 7498097, 7909315, 8384872, 8385571, 17157789 and 3 more]; CXCL12 [PMID 18635743, 20549624]; CXCL8 [PMID 10919993, 11260395, 14732287, 16517565, 18635743, 19401270 and 2 more]; CYC1 [PMID 18635743, 27156127]; CYP11A1; CYP17A1 [PMID 14522586, 18511507]; CYP1A1 [PMID 15026081, 15837795, 15964790, 16675542, 18635743, 22235307 and 1 more]; CYP1B1 [PMID 18635743, 19563207, 22071320, 24299737]; CYP2A6 [PMID 17646279, 18635743]; CYP2C9 [PMID 18511507, 18635743, 21768169]; CYP3A4 [PMID 9047321, 11260395, 14732287, 18206979, 18635743, 34769192]; DEK [PMID 18635743, 23071688]; DHRS9 [PMID 18635743, 20404318]; DHX30 [PMID 18635743, 29389661]; DNAJA3 [PMID 18635743, 27156127]; DNAJB11 [PMID 18635743, 27156127]; DNMT1 [PMID 18635743, 20631324, 32986415]; DNMT3B [PMID 18635743, 30684530].
TGFB1 changes the state of DYSF [PMID 18635743, 27156127]; E2F1 [PMID 18635743, 28880708]; E2F4 [PMID 12417722]; EDN1 [PMID 18511507, 18635743, 21795739]; EFHD2 [PMID 18635743, 27156127]; EFR3A [PMID 18635743, 27156127]; EGFR [PMID 18635743, 31468104]; EIF2S1 [PMID 18635743, 27156127]; ENAH [PMID 18635743, 27156127]; EP300 [PMID 15138260, 16489025, 18635743, 23665804, 24229708, 24771768 and 6 more]; ERN1 [PMID 35961541]; ESR1 [PMID 8858116, 9048584, 9168004, 9391166, 9439733, 9460653 and 201 more]; ESR2 [PMID 8650195, 9492041, 10619402, 10964929, 11014220, 11258963 and 61 more]; ESRRG [PMID 18635743, 22935422]; EZH2 [PMID 18635743, 25088689]; F8 [PMID 11513607, 15703175]; FAS [PMID 18635743, 19139166]; FHL2 [PMID 15666801, 18635743]; FLNC [PMID 18635743, 27156127]; FLT1 [PMID 18635743, 19828145]; FOS [PMID 17157789, 18635743]; FOXM1 [PMID 18635743, 20208560]; FOXO1 [PMID 18511507, 18635743, 21768169]; G6PC1 [PMID 18511507, 18635743, 21768169]; GABBR1 [PMID 15627515, 15703175].
TGFB1 changes the state of GABBR2 [PMID 15627515, 15703175]; GAPDH [PMID 11260395, 14732287, 21827172, 34769192]; GAST [PMID 9277405, 15703175]; GH1 [PMID 15772906, 18511507, 18635743]; GIPC1 [PMID 18635743, 27156127]; GLUD1 [PMID 18635743, 27156127]; GNA12 [PMID 18635743, 27156127]; GNAQ [PMID 18635743, 23665804, 27156127, 29389661, 32088792]; GNB3 [PMID 18635743, 27156127]; GNRH1 [PMID 10566683, 18511507, 18635743]; GPC4 [PMID 18635743, 27156127]; GPER1 [PMID 17088055, 18635743, 21300668, 25616260, 28858478, 29790728]; GPS2 [PMID 18635743, 19858209]; GREB1 [PMID 18635743, 20068169, 20846786, 23019147, 23583297, 24299737 and 2 more]; GSK3B [PMID 18635743, 26990689]; GSN [PMID 18635743, 29389661]; GSTA1 [PMID 11260395, 12147362, 14732287, 34769192]; GSTA3 [PMID 11260395, 14732287, 15454730, 15595823, 34769192]; GSTM1 [PMID 11260395, 14732287, 22085405, 34769192]; GSTZ1 [PMID 9396740, 11260395, 11327815, 12852784, 14732287, 15173170 and 1 more]; H1-3 [PMID 18635743, 27156127]; H19 [PMID 17962382, 18635743]; HDAC1 [PMID 16489025, 18635743, 30684530]; HELZ2 [PMID 18635743, 29389661, 32088792]; HIPK2.
TGFB1 changes the state of HNF4A [PMID 18511507, 18635743, 21768169]; HOXA10 [PMID 15236964, 15890768, 18635743]; HOXB9 [PMID 18635743, 27182052]; HOXC6 [PMID 18635743, 25725483]; HR [PMID 18635743, 29389661]; HRAS [PMID 9345283, 11260395, 14732287, 34769192]; HSD11B1 [PMID 18635743, 25526675]; HSD17B10 [PMID 18511507, 18635743, 25526675, 27156127]; HSD17B2 [PMID 18635743, 21972996]; HSD3B1; HSDL2 [PMID 18635743, 25526675]; HSF2 [PMID 17395694, 18635743]; HSPA7 [PMID 18635743, 27156127]; HSPB1 [PMID 11174852, 18635743, 19698761]; HSPB8 [PMID 18635743, 22071320, 31614463]; HSPH1 [PMID 18635743, 31614463]; HTR1A [PMID 18635743, 21990073]; IDH3A [PMID 18635743, 27156127]; IFNG [PMID 11260395, 14732287, 17079650, 18214930, 34769192]; IGF1 [PMID 15809018, 17872375, 18511507, 18635743, 19920132]; IGF1R [PMID 16024245, 18635743, 19815064, 23094148]; IGF2 [PMID 16037384, 18635743]; IGFBP1 [PMID 18511507, 18635743, 20085912, 26604029]; IGFBP2 [PMID 15809018, 18511507, 18635743]; IGFBP3 [PMID 15809018, 18511507, 18635743].
TGFB1 changes the state of IL10 [PMID 11260395, 14732287, 18214930, 34769192]; IL11 [PMID 18511507, 18635743, 20074812]; IL12A [PMID 18511507, 18635743, 20130130]; IL12B [PMID 18511507, 18635743, 20130130]; IL13 [PMID 11260395, 14732287, 17079650, 18214930, 34769192]; IL1B [PMID 15703175, 16934544, 18635743, 21320518, 36850003]; IL1RN [PMID 16934544, 18635743]; IL2 [PMID 11710721, 14732287, 15703175, 16242776, 21251946, 21320518 and 5 more]; IL4 [PMID 11260395, 14732287, 18214930, 34769192]; IL6 [PMID 11260395, 12538720, 14732287, 15528032, 15983630, 16134523 and 13 more]; ILK [PMID 18635743, 29389661, 32088792]; INF2 [PMID 18635743, 27156127]; INHBA [PMID 17636213, 18511507, 18635743]; IRS1 [PMID 18635743, 19435893]; ITGB1BP2 [PMID 15703175, 23184943]; ITGB3BP [PMID 18635743, 29389661]; ITIH1 [PMID 15703175, 16768462]; ITIH2 [PMID 15703175, 16768462]; JMJD1C [PMID 18635743, 29389661]; JPT2 [PMID 18635743, 27156127]; JUN [PMID 17088408, 17395694, 18635743]; JUND [PMID 18635743, 23019147]; KARS1 [PMID 18635743, 27156127]; KAT2B [PMID 18635743, 24771768]; KAT5 [PMID 18635743, 29389661, 32088792].
TGFB1 changes the state of KHDRBS2 [PMID 18635743, 27156127]; KLK3 [PMID 15950459, 18635743]; KLRC1 [PMID 17962382, 18635743]; KLRC3 [PMID 17395694, 18635743]; KMT2B [PMID 18635743, 29389661]; KMT2C [PMID 18635743, 25088689, 25725483, 27182052]; KMT2D [PMID 18635743, 25088689, 32088792]; KRT19 [PMID 18635743, 20160136]; KRT28 [PMID 18635743, 27156127]; KRT33B [PMID 18635743, 27156127]; L1CAM-AS1 [PMID 18635743, 27156127]; LCN2 [PMID 18635743, 19698761]; LCOR [PMID 18635743, 23665804, 29389661, 32088792]; LEP [PMID 16048798, 18511507]; LHB [PMID 909588, 3299987, 16614383, 17629525, 18635743]; LHX4 [PMID 18635743, 31614463]; LLGL2 [PMID 17962382, 18635743]; LMNB2 [PMID 18635743, 27156127]; LRRFIP1 [PMID 18635743, 27156127]; MAGOH [PMID 18635743, 27156127]; MAP4K3 [PMID 18635743, 23019147]; MAPK1 [PMID 1330321, 7898932, 7992057, 8223433, 8226933, 8248196 and 68 more]; MAPK3 [PMID 1330321, 7898932, 7992057, 8223433, 8226933, 8248196 and 68 more]; MARCO [PMID 15703175, 18836211]; MBD2 [PMID 18635743, 20631324, 30684530].
TGFB1 changes the state of MED1 [PMID 15650019, 18635743, 29389661, 32088792]; MED25 [PMID 18635743, 27273787]; MEN1 [PMID 18635743, 29389661]; MGMT [PMID 18635743, 29389661]; MGP [PMID 15703175, 18369157]; MIR34B [PMID 18635743, 22113133]; MMP1 [PMID 17157789, 18635743]; MMP2 [PMID 11260395, 11710721, 11929863, 14732287, 15147517, 15703175 and 11 more]; MMP3 [PMID 16009159, 18511507, 18635743]; MMP7 [PMID 16009159, 18511507, 18635743]; MMP9 [PMID 11260395, 14732287, 15147517, 15703175, 17015178, 18635743 and 3 more]; MT-ATP6 [PMID 18635743, 21034808]; MTA1 [PMID 18635743, 29389661]; MTOR [PMID 28342888]; MYC [PMID 17157789, 18635743, 19698761, 23071688]; MYH10 [PMID 16901965, 18635743]; N4BP3 [PMID 18635743, 27156127]; NCOA1 [PMID 10964929, 15236964, 15650019, 16489025, 16819505, 17135255 and 13 more]; NCOA2 [PMID 10964929, 15084758, 17395694, 17872375, 18635743, 19838210 and 7 more]; NCOA3 [PMID 17157789, 17395694, 17872375, 17910454, 18635743, 18997820 and 10 more]; NCOA6 [PMID 18635743, 23665804, 29389661, 32088792]; NCOR1 [PMID 17157789, 17872375, 18635743, 19698761, 19858209, 20696891 and 3 more]; NCOR2 [PMID 18635743, 19698761]; NDUFS3 [PMID 18635743, 27156127]; NELFB [PMID 18635743, 23665804, 29389661, 32088792].
TGFB1 changes the state of NEMF [PMID 18635743, 27156127]; NFKB1 [PMID 10614622, 11260395, 14732287, 17640567, 18635743, 34769192]; NFKBIA; NFKBIB [PMID 18635743, 29389661, 32088792]; NKD1 [PMID 17962382, 18635743]; NMNAT1 [PMID 18635743, 24771768]; NOTCH1 [PMID 18635743, 19838210]; NR0B1 [PMID 18635743, 29389661, 32088792]; NR0B2 [PMID 18635743, 29389661, 32088792]; NR1I2 [PMID 14613717, 15650019, 16054614, 18511507, 18635743, 21291553 and 1 more]; NR1I3 [PMID 18511507, 18635743, 21768169]; NR3C1 [PMID 16507850, 17509631, 18060946, 18511507, 18635743, 23183181]; NR4A1; NRBF2 [PMID 18635743, 29389661]; NRIP1 [PMID 18635743, 22071320, 23383871, 23665804, 29389661, 32088792]; NSD1 [PMID 18635743, 29389661, 32088792]; NTPCR [PMID 18635743, 27156127]; OCLN [PMID 11054866, 15703175]; ORM1 [PMID 8946472, 16901474, 18511507]; ORM2 [PMID 8946472, 18511507]; P2RX4 [PMID 18635743, 27156127]; PABPN1 [PMID 18635743, 27156127]; PAK6 [PMID 18635743, 29389661, 32088792]; PAPSS1 [PMID 18635743, 27156127]; PARP1 [PMID 11260395, 11710721, 14660655, 14732287, 16112521, 16242776 and 15 more].
TGFB1 changes the state of PCDH19 [PMID 15703175, 18469813]; PCK1 [PMID 18511507, 18635743, 21768169]; PDGFA [PMID 15866426, 18635743]; PDGFB [PMID 15866426, 18635743]; PDK3 [PMID 18635743, 27156127]; PELP1 [PMID 18635743, 23665804, 29389661, 32088792]; PGAM4 [PMID 18635743, 27156127]; PGR [PMID 1544902, 4375319, 7414049, 8812239, 14579009, 14667981 and 12 more]; PHB2 [PMID 18635743, 18997820]; PIAS1 [PMID 15666801, 18635743]; PIK3CB; PLAT [PMID 3119194, 18635743]; PLEKHG3 [PMID 18635743, 27156127]; PNRC1 [PMID 18635743, 29389661, 32088792]; PNRC2 [PMID 18635743, 23665804]; POLR2A [PMID 18635743, 25725483, 27182052]; POU5F1 [PMID 18635743, 22132214, 27551335]; PPARA [PMID 18635743, 29134746]; PPARGC1A [PMID 18635743, 29389661, 32088792]; PPARGC1B [PMID 18635743, 29389661]; PPRC1 [PMID 18635743, 23665804, 29389661, 32088792]; PRAME [PMID 18635743, 23665804, 29389661, 32088792]; PRKCE [PMID 18635743, 31614463]; PRL [PMID 3141044, 6197504, 9112368, 10652244, 12030773, 15703175 and 17 more]; PRLR [PMID 6197504, 15703175].
TGFB1 changes the state of PRNP [PMID 11710721, 14732287, 16242776, 19697239, 21251946, 22129737 and 3 more]; PROX1 [PMID 18635743, 29389661, 32088792]; PSME3 [PMID 18635743, 27156127]; PTEN; PTGS2 [PMID 17872375, 18635743]; PTHLH [PMID 9790998, 18635743]; PTK2 [PMID 9860891, 10640419, 11054866, 11260395, 11335189, 11583108 and 80 more]; PUF60 [PMID 18635743, 27156127]; RABEP1 [PMID 18635743, 27156127]; RB1 [PMID 12417722, 14979923, 16242776, 17700525, 18635743, 28880708]; RBBP7 [PMID 18635743, 27156127]; RBL1 [PMID 12417722]; RBL2 [PMID 12417722, 18635743, 29389661]; RCOR1 [PMID 18635743, 24771768]; RELA [PMID 10614622, 11260395, 14732287, 17640567, 18635743, 24771768 and 1 more]; RFFL [PMID 18635743, 27156127]; RORA [PMID 18635743, 21359227]; RPS6 [PMID 28342888]; RPS6KB1 [PMID 11124802]; RYR1 [PMID 15381065, 15628869, 15703175]; S100A13 [PMID 15703175, 16766622]; S100A2 [PMID 15703175, 17239974]; S100A8 [PMID 15703175, 17050004]; S100A9 [PMID 15703175, 17050004]; SCAND1 [PMID 18635743, 32088792].
TGFB1 changes the state of SEMG1 [PMID 18635743, 27156127]; SERPINB9 [PMID 14617632, 18635743]; SERPINE1; SF1 [PMID 18635743, 27156127]; SHBG [PMID 15081833, 15556074, 18511507, 18635743, 25349334]; SHC1 [PMID 16024245, 17673906, 18635743, 23094148]; SIN3A [PMID 18635743, 19620290]; SIRT1 [PMID 11260395, 14732287, 18635743, 24771768, 34769192]; SIRT2 [PMID 18635743, 24771768]; SLC25A1 [PMID 18635743, 27156127]; SLC30A9 [PMID 18635743, 23665804, 29389661]; SMAD2 [PMID 9335507, 9346908, 9865696, 10757800, 10934479, 11027280 and 6 more]; SMAD3 [PMID 9335507, 9865696, 10757800, 11100470, 11387212, 11438668 and 5 more]; SMAD4; SMC4 [PMID 18635743, 27156127]; SMPDL3B [PMID 18635743, 27156127]; SMYD1 [PMID 18635743, 27156127]; SNAI1; SNAI2; SNRPF [PMID 18635743, 27156127]; SOCS3 [PMID 16055089, 18635743]; SOD1 [PMID 11260395, 14732287, 15703175, 31162603, 34769192]; SORBS1 [PMID 18635743, 27156127]; SP1 [PMID 16675542, 17088408, 18635743, 23733894]; SPAG1 [PMID 18635743, 27156127].
TGFB1 changes the state of SPATA13 [PMID 17962382, 18635743]; SPTB [PMID 18635743, 27156127]; SRA1 [PMID 18635743, 34499926]; SRC [PMID 18635743, 31468104]; SRPRB [PMID 18635743, 27156127]; STAT3; STK11; STUB1 [PMID 16037132, 18635743]; SUGT1 [PMID 15703175, 23184943]; SULT1E1 [PMID 18635743, 23959441]; TFF1 [PMID 8168101, 14617632, 16972788, 17157789, 17872378, 18635743 and 10 more]; TFF2 [PMID 18635743, 20696891]; TGFB1I1 [PMID 18635743, 29389661]; TGFBR1 [PMID 8047140, 8947046, 14718519, 18469808]; THEM6 [PMID 18635743, 27156127]; THRAP3 [PMID 18635743, 27156127]; TJP1 [PMID 11054866, 15703175]; TMEM121B [PMID 17962382, 18635743, 20404318]; TMEM205 [PMID 18635743, 27156127]; TNF [PMID 11260395, 14732287, 15866426, 17079650, 18635743, 32328699 and 1 more]; TNFAIP6 [PMID 15703175, 16768462]; TNNC1 [PMID 15703175, 18212018]; TOMM70 [PMID 18635743, 27156127]; TP53 [PMID 11260395, 11710721, 12807757, 14732287, 16242776, 17136320 and 10 more]; TRAF6 [PMID 18635743, 29625166].
TGFB1 changes the state of TRERF1 [PMID 18635743, 29389661]; TRIM2 [PMID 18635743, 27156127]; TRIM24 [PMID 18635743, 32088792]; TRIP4 [PMID 18635743, 32088792]; TRRAP [PMID 18635743, 23665804, 32088792]; TSC22D3 [PMID 18635743, 23183181]; TSFM [PMID 18635743, 27156127]; TSKU [PMID 18635743, 22071320]; TTF1 [PMID 18635743, 19698761]; TUBB2A [PMID 18635743, 27156127]; TXNRD1 [PMID 18635743, 23665804, 29389661, 32088792]; UBE2I [PMID 15666801, 18635743]; UBE3A [PMID 18635743, 23665804, 29389661]; UMOD [PMID 15703175, 35263610]; VAV2; VDR [PMID 17088408, 18635743]; VEGFA [PMID 10971326, 16888808, 17289903, 18252963, 18511507, 18635743 and 2 more]; VIM [PMID 18635743, 27156127]; WIPI1 [PMID 18635743, 29389661, 32088792]; WNT5A [PMID 15703175, 24658506]; WWC1 [PMID 18635743, 31614463]; XBP1 [PMID 18635743, 20068169, 25721606]; ZNHIT3 [PMID 18635743, 29389661, 32088792].
TGFB1 controls consumption of androgen [PMID 18635743]; chelidonine [PMID 11260395, 14732287, 34769192]; estrone [PMID 18635743]; ethanol [PMID 11260395, 11710721, 14732287, 16242776, 21251946, 22129737 and 4 more].
TGFB1 controls expression of A4GALT [PMID 30165855]; AADAT [PMID 30165855]; AASS [PMID 30165855]; ABCA1 [PMID 30165855]; ABCA12 [PMID 30165855]; ABCA2 [PMID 30165855]; ABCA3 [PMID 30165855]; ABCA8 [PMID 30165855]; ABCB1; ABCG1 [PMID 30165855]; ABCG4 [PMID 30165855]; ABHD17C [PMID 30165855]; ABL1 [PMID 30165855]; ABL2 [PMID 30165855]; ABLIM1 [PMID 30165855]; ABLIM2 [PMID 30165855]; ABLIM3 [PMID 30165855]; ABTB2 [PMID 30165855]; ACADSB [PMID 30165855]; ACBD4 [PMID 30165855]; ACBD7 [PMID 30165855]; ACHE [PMID 30165855]; ACKR3 [PMID 30165855]; ACOT11 [PMID 30165855]; ACP3 [PMID 30165855].
TGFB1 controls expression of ACP5 [PMID 30165855]; ACSL1 [PMID 30165855]; ACSL4 [PMID 30165855]; ACSL5 [PMID 30165855]; ACSS1 [PMID 30165855]; ACTA2 [PMID 18607632, 20696222, 21829520, 26685284, 29113749, 33010222 and 3 more]; ACTBL2 [PMID 30165855]; ACTN1 [PMID 30165855]; ACTR3C [PMID 30165855]; ACYP2 [PMID 30165855]; ADAM12 [PMID 30165855]; ADAM19 [PMID 30165855]; ADAM23 [PMID 30165855]; ADAM8 [PMID 30165855]; ADAMTS1 [PMID 30165855]; ADAMTS10 [PMID 30165855]; ADAMTS12 [PMID 30165855]; ADAMTS6 [PMID 30165855]; ADAMTS7 [PMID 30165855]; ADAMTSL1 [PMID 30165855]; ADAMTSL4 [PMID 30165855]; ADAP1 [PMID 30165855]; ADCY7 [PMID 30165855]; ADD2 [PMID 30165855]; ADGRA2 [PMID 30165855].
TGFB1 controls expression of ADGRE2 [PMID 30165855]; ADGRE5 [PMID 30165855]; ADGRF1 [PMID 30165855]; ADGRF4 [PMID 30165855]; ADGRL4 [PMID 30165855]; ADGRV1 [PMID 30165855]; ADHFE1 [PMID 30165855]; ADIRF [PMID 30165855]; ADORA1 [PMID 30165855]; ADORA2B [PMID 30165855]; ADRA1B [PMID 30165855]; ADRB2 [PMID 30165855]; AEBP1 [PMID 30165855]; AFAP1L1 [PMID 30165855]; AFAP1L2 [PMID 30165855]; AGBL2 [PMID 30165855]; AGER; AGFG2 [PMID 30165855]; AGR2 [PMID 30165855]; AGT [PMID 30165855]; AHR [PMID 21406171, 30165855]; AHRR [PMID 30165855]; AIF1L [PMID 30165855]; AIFM2 [PMID 30165855]; AIG1 [PMID 30165855].
TGFB1 controls expression of AK9 [PMID 30165855]; AKAP12 [PMID 30165855]; AKAP6 [PMID 30165855]; AKR1B10 [PMID 30165855]; AKT1 [PMID 33010222]; AKT3 [PMID 30165855]; ALB [PMID 35366062]; ALDH1L1 [PMID 30165855]; ALDH3A1 [PMID 30165855, 32980322]; ALDH3A2 [PMID 30165855]; ALDH3B1 [PMID 30165855]; ALDH3B2 [PMID 30165855]; ALDH6A1 [PMID 30165855]; ALOX5AP [PMID 30165855]; ALPK2 [PMID 30165855]; ALPP [PMID 30165855]; AMIGO2 [PMID 30165855]; AMN [PMID 30165855]; AMOT [PMID 30165855]; ANGPT1 [PMID 30165855]; ANGPTL2 [PMID 30165855]; ANGPTL4 [PMID 30165855]; ANK1 [PMID 30165855]; ANK3 [PMID 30165855]; ANKDD1B [PMID 30165855].
TGFB1 controls expression of ANKLE2 [PMID 30165855]; ANKRD1 [PMID 30165855]; ANKRD13C-DT [PMID 30165855]; ANKRD2 [PMID 30165855]; ANKRD23 [PMID 30165855]; ANKRD29 [PMID 30165855]; ANKRD33B [PMID 30165855]; ANKRD50 [PMID 30165855]; ANKRD65 [PMID 30165855]; ANKUB1 [PMID 30165855]; ANO1 [PMID 30165855]; ANO6 [PMID 30165855]; ANPEP [PMID 30165855]; ANTXR1 [PMID 30165855]; ANTXR2 [PMID 30165855]; ANXA5 [PMID 30165855]; ANXA6 [PMID 30165855]; AP1S3 [PMID 30165855]; APBA1 [PMID 30165855]; APCDD1L [PMID 30165855]; APLN [PMID 30165855]; APLP1 [PMID 30165855]; APOBEC3B [PMID 30165855]; APOBEC3C [PMID 30165855]; APOBEC3F [PMID 30165855].